Category: Centrosome;Nucleoplasm;Vesicles
Organism: Homo sapiens
Source: HPA subcellular, additional location

Members (2):
CAPS2, IQSEC1